Proposed tentative mechanism underlying MAFA-mediated selective inhibition of FcɛRI-induced cytokine gene transcription
Selective inhibition of the FcɛRI-induced de novo synthesis of mediators by an inhibitory receptor. Jakub Abramson, et al. EMBO J. 2006 Jan 25;25(2):323-334. PMC1383515, Figure 6

The proposed tentative mechanism underlying MAFA-mediated selective inhibition of FcɛRI-induced cytokine gene transcription. MAFA clustering leads to a rapid tyrosine phosphorylation of its ITIM sequence, probably by the PTK Lyn, which is associated with MAFA even in the unperturbed cells. Once phosphorylated, the ITIM directly binds several SH2 domain-containing molecules, such as SHIP and Lyn itself. When recruited to the proximity of the plasma membrane, SHIP dephosphorylates PI-3,4,5-P3 and PI-4,5-P2 to PI(3,4)P2 and PI-4-P, respectively, and thereby interferes with the FcɛRI-induced recruitment and activation of PLCγ via PI-3,4,5-P3, as well as with the production of IP3 and DAG from the PLCγ substrate PI-4,5-P2. This in turn leads to inhibition of downstream coupling events including the transient rise of [Ca2+]i and the subsequent activation of PKC, p38 MAPK, NF-κB, and NFAT, which are all involved in the regulation of cytokine gene transcription. In parallel, phosphorylated SHIP recruits the adaptor molecule Dok-1, which then binds the Ras GTPase-activating protein (RasGAP). RasGAP is a negative regulator of the Ras signaling pathway and its recruitment to the plasma membrane inhibits activation of Erk-1/2 signaling and the cytokine gene transcription regulated by this pathway. In contrast, MAFA clustering (or co-clustering) was found to only marginally affect tyrosine phosphorylation of several key coupling elements such as PTK Syk and adaptor proteins LAT and Gab2. As a result, the PKB and Jnk signaling and the subsequent activation of AP-1 components (Jun and Fos) stay essentially unaffected, leading to unaltered transcription of several downstream inflammatory genes. The white arrows indicate signaling pathways unaffected by MAFA clustering; black strikes on black arrows indicate MAFA-mediated suppression.

Candidate Homo sapiens genes, from OCR of the figure and alias matching: FYN, ELK1, FOS, JUN
